# Plk1 (polo-like kinase 1)

Organism: Rattus norvegicus
Source: PhosphoSitePlus kinase-substrate dataset
Notation: residue and position, then seven residues on each side, with modifiable residues in lower case

Substrates (3):
- Rasgrf1 (RAS protein-specific guanine nucleotide-releasing factor 1): S575 QEKAAWTsDIIQCVD in PH (in vivo, human kinase); S760 LASLGCPsDGYTNIH (in vivo, human kinase); S71 GLYLLEGsICKRMPS in PH (in vivo, human kinase); S611 QMIKSDAsLYCDDVD (in vivo, human kinase); S781 GKTTLDTsKLCVASS (in vivo, human kinase); S854 FPLFNYNsGIMMTCR (in vivo, human kinase)
- Syngap1 (synaptic Ras GTPase activating protein 1): S777 EPEQKMLsVNKsVsM in DUF3498 (in vivo, human kinase); S836 AGRLSQGsGSSITAA in DUF3498 (in vivo, human kinase); S326 GsGGGGGsGGGSGGK (in vivo, human kinase); S320 GGSGGMGsGGGGGsG (in vivo and in vitro, human kinase); S781 KMLsVNKsVsMLDLQ in DUF3498 (in vivo, human kinase); S783 LsVNKsVsMLDLQGD in DUF3498 (in vivo, human kinase); S407 GKAKDFLsDMAMSEV in RasGAP (in vivo, human kinase)
- Dync1i2 (dynein cytoplasmic 1 intermediate chain 2): T95 PssKSVstPsEAGsQ (in vitro, human kinase); T95 PssKSVstPsEAGsQ (in vivo)
